A human disease entry

Genes:
BRCA1 (mutation) (BRCA1 DNA repair associated)

Drugs:
Bevacizumab
Mirvetuximab soravtansine (folate receptor alpha positive)
Niraparib tosylate (BRCA mutated)

This disease is Primary peritoneal carcinoma.
KEGG disease H01665
Category: Cancer

Female primary peritoneal carcinoma (PPC) has the characteristic of diffuse involvement of the peritoneum by papillary carcinoma in the absence of an obvious primary site and grossly normal ovaries, or minimal involvement. It is histologically indistinguishable from primary epithelial ovarian carcinoma (EOC) and is diagnosed in the absence of another identifiable primary. Most reported PPC cases are primary peritoneal serous papillary carcinoma (PPSPC), while peritoneal mixed epithelial carcinoma (MEC) and malignant mixed Mullerian tumor (MMMT) are rarely reported. Germline BRCA1 mutations in 26% of PPSPC patients was detected. BRCA1 mutation carriers had a higher overall incidence of p53 mutations than wildtype BRCA1 case subjects. It is suggested that p53 has a unique role in the development and progression of BRCA1-related PPSPC.

Classification:
Human diseases in ICD-11 classification > 02 Neoplasms > Malignant neoplasms, except primary neoplasms of lymphoid, haematopoietic, central nervous system or related tissues > Malignant neoplasms, stated or presumed to be primary, of specified sites, except of lymphoid, haematopoietic, central nervous system or related tissues > Malignant neoplasms of retroperitoneum, peritoneum or omentum > 2C51  Malignant neoplasms of peritoneum

Cross-references:
ICD-11: 2C51
MeSH: D010534

References:
Cormio G et al. Primary peritoneal carcinoma: a report of twelve cases and a review of the literature. Gynecol Obstet Invest 50:203-6 (2000) doi:10.1159/000010311
Pentheroudakis G and Pavlidis N. Serous papillary peritoneal carcinoma: unknown primary tumour, ovarian cancer counterpart or a distinct entity? A systematic review. Crit Rev Oncol Hematol 75:27-42 (2010) doi:10.1016/j.critrevonc.2009.10.003
Schorge JO et al. BRCA1-related papillary serous carcinoma of the peritoneum has a unique molecular pathogenesis. Cancer Res 60:1361-4 (2000)
Slomovitz BM et al. Emerging therapeutics for primary peritoneal cancer. Expert Opin Emerg Drugs 16:71-84 (2011) PMID:21352070 [drug]
Zhang C et al. Advanced primary peritoneal carcinoma: clinicopathological and prognostic factor analyses. J Zhejiang Univ Sci B 9:435-40 (2008) PMID:18543395 [drug, ICD-O-3]
Keating GM. Bevacizumab: a review of its use in advanced cancer. Drugs 74:1891-925 (2014) PMID:25315029 [drug]
